MNXR174391: endo-alpha-N-acetyl-D-galactosaminidase

Reaction: H(+) (MNXM1) + a 3-O-[beta-D-galactosyl-(1->3)-N-acetyl-alpha-D-galactosaminyl]-L-serine residue (MNXM507005) + H2O (WATER) = beta-D-Gal-(1->3)-alpha-D-GalNAc (MNXM43834) + Protein-L-serines (MNXM680861)
Mass and charge balanced.
Compounds:
- H(+) (MNXM1; mnx:PROTON), H, charge 1, SMILES [H+]
- a 3-O-[beta-D-galactosyl-(1->3)-N-acetyl-alpha-D-galactosaminyl]-L-serine residue (MNXM507005; chebi:137949), C17H28N2O12*2, charge 0, SMILES [*]N[C@@H](CO[C@H]1O[C@H](CO)[C@H](O)[C@H](O[C@@H]2O[C@H](CO)[C@H](O)[C@H](O)[C@H]2O)[C@H]1NC(C)=O)C([*])=O
- H2O (WATER; mnx:WATER), H2O, charge 0, SMILES [H]O[H]
- beta-D-Gal-(1->3)-alpha-D-GalNAc (MNXM43834; chebi:61820), C14H25NO11, charge 0, SMILES CC(=O)N[C@@H]1[C@@H](O[C@@H]2O[C@H](CO)[C@H](O)[C@H](O)[C@H]2O)[C@@H](O)[C@@H](CO)O[C@@H]1O
- Protein-L-serines (MNXM680861; seedM:cpd27943), C3H6NO2*2, charge 1, SMILES [*][NH2+][C@@H](CO)C([*])=O
EC numbers: 3.2.1.97 (endo-alpha-N-acetylgalactosaminidase)

The same reaction in each source database:
- ModelSEED rxn18009 (endo-alpha-N-acetyl-D-galactosaminidase; 3.2.1.97-RXN.c; D-galactosyl-3-(N-acetyl-alpha-D-galactosaminyl)-L-serine mucinaminohydrolase; D-galactosyl-N-acetyl-alpha-D-galactosamine D-galactosyl-N-acetyl-galactosaminohydrolase; endo-alpha-GalNAc-ase; endo-alpha-N-acetylgalactosaminidase; endo-alpha-acetylgalactosaminidase; glycopeptide alpha-N-acetylgalactosaminidase; glycopeptide-D-galactosyl-N-acetyl-alpha-D-galactosamine D-galactosyl-N-acetyl-galactosaminohydrolase; mucinaminylserine mucinaminidase): H2O + CPD-10685 = 3-O-beta-D-galactosyl-N-acetyl-alpha-D-galactosamine + Protein-L-serines
- ModelSEED rxn18010 (endo-alpha-N-acetyl-D-galactosaminidase; 3.2.1.97-RXN.p; D-galactosyl-3-(N-acetyl-alpha-D-galactosaminyl)-L-serine mucinaminohydrolase; D-galactosyl-N-acetyl-alpha-D-galactosamine D-galactosyl-N-acetyl-galactosaminohydrolase; endo-alpha-GalNAc-ase; endo-alpha-N-acetylgalactosaminidase; endo-alpha-acetylgalactosaminidase; glycopeptide alpha-N-acetylgalactosaminidase; glycopeptide-D-galactosyl-N-acetyl-alpha-D-galactosamine D-galactosyl-N-acetyl-galactosaminohydrolase; mucinaminylserine mucinaminidase): H2O + CPD-10685 = 3-O-beta-D-galactosyl-N-acetyl-alpha-D-galactosamine + Protein-L-serines
